IDH2 (Homo sapiens): relations recorded in KEGG
The pairs below are inferred automatically from reactions and complexes. Any citations are for those, not for the pair itself.

IDH2 catalyses a step that follows the step catalysed by NIT2.
IDH2 catalyses a step that precedes the step catalysed by BBOX1 [PMID 11969, 319948, 894284, 3003502, 4436326, 5114531 and 1 more]; L2HGDH; PLOD1 [PMID 319948, 894284, 3003502, 4436326, 5114531]; PLOD2; PLOD3 [PMID 319948, 894284, 3003502, 4436326, 5114531]; TMLHE [PMID 11969, 319948, 627563, 894284, 3003502, 4436326 and 10 more].